DUMP biosynthesis in Chlorobaculum tepidum (strain ATCC 49652 / DSM 12025 / NBRC 103806 / TLS) (Chlorobium tepidum)

Class: Pyrimidine metabolism

Sub-pathway: dUMP from dCTP (dUTP route)
Step 2 of 2: Deoxyuridine 5'-triphosphate nucleotidohydrolase, gene dut (CT1418), UniProt O68992, EC 3.6.1.23
  dUTP + H2O = dUMP + diphosphate + H(+) [RHEA:10248]
  Cofactors: Mg(2+)
  Evidence for the pathway: by sequence model
